Anxa11, annexin A11 (Rattus norvegicus)

Lipid-related gene in the LIPID MAPS Proteome Database (LMP013052). Gene ID 290527. UniProt Q5XI77.

Alternate names: annexin A11;
Map Location: 16p16
Similarity: Belongs to the annexin family
Similarity: Contains 4 annexin repeats
Similarity: Contains annexin repeats
GO function: calcium-dependent phospholipid binding (IEA); calcium ion binding (IEA); phosphatidylethanolamine binding (IEA); poly(A) RNA binding (IEA)
GO process: cytokinesis, completion of separation (IEA); phagocytosis (IEA); response to calcium ion (IEA)
GO component: azurophil granule (IEA); extracellular vesicular exosome (IEA); membrane (IEA); midbody (IEA); nucleus (IEA); phagocytic vesicle (IEA); specific granule (IEA); spindle (IEA)
Domains: Annexin; Annexin repeat, conserved site; Annexin, type XI; Annexin_repeat